Digitoxin (cpd04286) in ModelSEED biochemistry

formula C41H64O13, charge 0, mass 764.0; SMILES C[C@H]1O[C@@H](O[C@H]2[C@@H](O)C[C@H](O[C@H]3[C@@H](O)C[C@H](O[C@H]4CC[C@@]5(C)[C@H](CC[C@@H]6[C@@H]5CC[C@]5(C)[C@@H](C7=CC(=O)OC7)CC[C@]65O)C4)O[C@@H]3C)O[C@@H]2C)C[C@H](O)[C@@H]1O; InChIKey WDJUZGPOPHTGOT-XUDUSOBPSA-N

Synonyms: Digitalis; Digoxin; Gitaloxin; Gitoxin

KEGG C06955, G00259; MetaCyc CPD-22577

Formed in:
- digitoxigenin didigitoxoside + UDP-alpha-D-digitoxose <=> UDP + H+ + Digitoxin (rxn57081)
- H2O + alpha-acetyldigitoxin => Acetate + H+ + Digitoxin (rxn58030)
- H2O + purpurea glycoside A => D-Glucose + Digitoxin (rxn59352)
Consumed in:
- O2 + Digitoxin + Reduced flavin <=> H2O + H+ + Digoxin + Flavin (rxn57480)
- O2 + Digitoxin + Reduced flavin <=> H2O + H+ + Gitoxin + Flavin (rxn57705)
- UDP-glucose + Digitoxin <=> UDP + H+ + purpurea glycoside A (rxn58871)
- Acetyl-CoA + Digitoxin <=> CoA + alpha-acetyldigitoxin (rxn59878)